conserved hypothetical protein (PA1972)

Organism: Pseudomonas aeruginosa PAO1
Location: Cytoplasmic Membrane
General function: metabolic process
Specific function: catalytic activity, sulfuric ester hydrolase activity

Gene Ontology
Component: integral component of membrane
Function: catalytic activity; sulfuric ester hydrolase activity
Process: metabolic process